Reaction: NADP(+) + 13-methyl-tetra-decanoyl-ACP = NADPH + 13-methyl-trans-tetra-dec-2-enoyl-ACP
Not balanced or not checked.
Compounds:
- NADP(+) (MNXM5; chebi:58349), C21H25N7O17P3, charge -3, SMILES NC(=O)C1=CC=C[N+]([C@@H]2O[C@H](COP(=O)([O-])OP(=O)([O-])OC[C@H]3O[C@@H](N4C=NC5=C4N=CN=C5N)[C@H](OP(=O)([O-])[O-])[C@@H]3O)[C@@H](O)[C@H]2O)=C1
- 13-methyl-tetra-decanoyl-ACP (MNXM6644; seedM:cpd11540)
- NADPH (MNXM738702; chebi:57783), C21H26N7O17P3, charge -4, SMILES NC(=O)C1=CN([C@@H]2O[C@H](COP(=O)([O-])OP(=O)([O-])OC[C@H]3O[C@@H](N4C=NC5=C4N=CN=C5N)[C@H](OP(=O)([O-])[O-])[C@@H]3O)[C@@H](O)[C@H]2O)C=CC1
- 13-methyl-trans-tetra-dec-2-enoyl-ACP (MNXM8019; seedM:cpd11539)

The same reaction in each source database:
- ModelSEED: NADPH + H+ + 13-methyl-trans-tetra-dec-2-enoyl-ACP = NADP + 13-methyl-tetra-decanoyl-ACP

Names: 13-methyl-trans-tetra-dec-2-enoyl-ACP:NADP+ oxidoreductase (A-specific)
EC numbers: 1.3.1.0
Source identifiers: ModelSEED rxn05403
MetaNetX MNXR134900
